Reaction: FAD + Adipyl-CoA <-> FADH2 + 5-Carboxy-2-pentenoyl-CoA (SABIO-RK)
Pathways: Caprolactam degradation; Metabolic pathways; Microbial metabolism in diverse environments
KEGG Reaction: R06943